CD4 T cell signaling (SBML model, repository sybila/biodivine-boolean-models) (part 1 of 3)

Publication: PMID 25538703

Caveolin-1 (CAV1) is a vital scaffold protein heterogeneously expressed in both healthy and malignant tissue. We focus on the role of CAV1 when overexpressed in T-cell leukemia. Previously, we have shown that CAV1 is involved in cell-to-cell communication, cellular proliferation, and immune synapse formation; however, the molecular mechanisms have not been elucidated. We hypothesize that the role of CAV1 in immune synapse formation contributes to immune regulation during leukemic progression, thereby warranting studies of the role of CAV1 in CD4(+) T-cells in relation to antigen-presenting cells. To address this need, we developed a computational model of a CD4(+) immune effector T-cell to mimic cellular dynamics and molecular signaling under healthy and immunocompromised conditions (i.e., leukemic conditions). Using the Cell Collective computational modeling software, the CD4(+) T-cell model was constructed and simulated under CAV1 (+/+), CAV1 (+/-), and CAV1 (-/-) conditions to produce a hypothetical immune response. This model allowed us to predict and examine the heterogeneous effects and mechanisms of CAV1 in silico. Experimental results indicate a signature of molecules involved in cellular proliferation, cell survival, and cytoskeletal rearrangement that were highly affected by CAV1 knock out. With this comprehensive model of a CD4(+) T-cell, we then validated in vivo protein expression levels. Based on this study, we modeled a CD4(+) T-cell, manipulated gene expression in immunocompromised versus competent settings, validated these manipulations in an in vivo murine model, and corroborated acute T-cell leukemia gene expression profiles in human beings. Moreover, we can model an immunocompetent versus an immunocompromised microenvironment to better understand how signaling is regulated in patients with leukemia.

Compartments: extracellular; cytosol

Species
- IFNB_e [extracellular]: symbol S_3; fixed. Interferon-beta UniProt I
- CGC [extracellular]: symbol S_4; fixed. Common Gamma Chain Interleukin 2 Receptor Gamma Chain Uniprot ID: P31785
- IL27_e [extracellular]: symbol S_5; fixed. Interleukin 27 Uniprot ID Q8NEV9,Q14213
- APC [extracellular]: symbol S_13; fixed. Antigen Presenting Cell
- ECM [extracellular]: symbol S_19; fixed
- IL21_e [extracellular]: symbol S_24; fixed. Interleukin 21 Uniprot ID: Q9HBE4
- IL15RA [extracellular]: symbol S_29; fixed. Interleukin 15 receptor alpha Uniprot ID: Q13261
- IL2RB [extracellular]: symbol S_30; fixed. Formation of the interleukin 2 low affinity receptor complex with interleukin 2 receptor, beta, gamma, also response to interleukin 15 UniProt Accession ID: P14784
- Galpha_QL [extracellular]: symbol S_41; fixed
- IL10_e [extracellular]: symbol S_43; fixed. Interleukin 10 Uniprot id P22301
- alpha_13L [extracellular]: symbol S_52; fixed
- IFNG_e [extracellular]: symbol S_53; fixed. External source of Interferon gamma
- IFNGR2 [extracellular]: symbol S_70; fixed. Uniprot ID: 38484
- IL4_e [extracellular]: symbol S_79; fixed. Interleukin 4 Uniprot ID P05112
- GP130 [extracellular]: symbol S_80; fixed. Glycoprotein 130 (Interleukin 6 Signal Transducer) Uniprot ID : P40189
- CAV1_ACTIVATOR [extracellular]: symbol S_81; fixed
- IL15_e [extracellular]: symbol S_83; fixed. Interleukin 15 Uniprot ID: P40933
- IL9_e [extracellular]: symbol S_84; fixed
- IL23_e [extracellular]: symbol S_93; fixed. Interleukin 23 Uniprot ID: alpha Q9NPF7
- IL10RB [extracellular]: symbol S_99; fixed. Interleukin 10 receptor beta Uniprot ID: Q08334
- IL22_e [extracellular]: symbol S_106; fixed. nullnull
- TGFB_e [extracellular]: symbol S_120; fixed. Transforming Growth Factor Beta Uniprot ID: P01137
- Galpha_iL [extracellular]: symbol S_121; fixed
- IL18_e [extracellular]: symbol S_132; fixed
- IL6RA [extracellular]: symbol S_136; fixed. Interleukin 6 receptor alpha Uniprot ID: P08887
- B7 [extracellular]: symbol S_139; fixed. V-set domain containing T cell activation inhibitor 1 Q5MD59
- IL10RA [extracellular]: symbol S_145; fixed. Interleukin 10 receptor alpha Uniprot ID: Q13651
- IL2_e [extracellular]: symbol S_148; fixed. Interleukin 2 Uniprot ID P60568
- MHC_II [extracellular]: symbol S_150; fixed
- IFNGR1 [extracellular]: symbol S_155; fixed. Uniprot ID: P12560
- GalphaS_L [extracellular]: symbol S_156; fixed
- IL6_e [extracellular]: symbol S_177; fixed. Interleukin 6 Uniprot ID P05231
- IL12_e [extracellular]: symbol S_184; fixed. Interleukin 12 UniProtID: P29459, P68220
- IL27RA [extracellular]: symbol S_188; fixed. Interleukin 27 Receptor Alpha Uniprot ID: Q8NEV9
- Sos [cytosol]: symbol S_1; initial 0; levels 0-1. son of sevenless homolog 1 Uniprot ID: Q07889
- Galpha_Q [cytosol]: symbol S_2; initial 0; levels 0-1. G protein coupled receptor Q P50148
- IRAK1 [cytosol]: symbol S_6; initial 0; levels 0-1. interleukin-1 receptor-associated kinase 1 P51617
- Bintegrin [cytosol]: symbol S_7; initial 0; levels 0-1. Beta Integrins Uniprot ID: Q16157
- Calcineurin [cytosol]: symbol S_8; initial 0; levels 0-1. Calcineurin
- IFNBR [cytosol]: symbol S_9; initial 0; levels 0-1. Interferon beta receptor Uniprot ID P17181
- GATA3 [cytosol]: symbol S_10; initial 0; levels 0-1. Trans-acting T-cell-specific transcription factor GATA3 Uniprot ID: P23771
- PDK1 [cytosol]: symbol S_11; initial 0; levels 0-1. 3-phosphoinositide-dependent protein kinase 1 O15530
- proliferation [cytosol]: symbol S_12; initial 0; levels 0-1. This node denotes a proliferating cell
- ERK [cytosol]: symbol S_14; initial 0; levels 0-1. Mitogen activated protein kinase 3 Uniprot ID: P27361
- PIP3_345 [cytosol]: symbol S_15; initial 0; levels 0-1. Phosphatidylinositol 3,4,5-trisphosphate 3-phosphatase P60484
- MEK4 [cytosol]: symbol S_16; initial 0; levels 0-1. mitogen-activated protein kinase 4 P31152
- SMAD3 [cytosol]: symbol S_17; initial 0; levels 0-1. Mothers against decapentaplegic homolog 3
- Cofilin [cytosol]: symbol S_18; initial 0; levels 0-1. Cofilin 1 Uniprot ID: P23528, Q9Y281
- Crk [cytosol]: symbol S_20; initial 0; levels 0-1. Adaptor molecule CRK Uniprot ID: P46108
- IKKcomplex [cytosol]: symbol S_21; initial 0; levels 0-1. Inhibitor of nuclear factor kappa-b kinase subunit alpha, beta Uniprot ID: O15111, O14920
- NOS2A [cytosol]: symbol S_22; initial 0; levels 0-1. nitric oxide synthase 2, inducible Uniprot ID: P35228
- IL9R [cytosol]: symbol S_23; initial 0; levels 0-1. Interleukin 9 receptor Uniprot ID: Q01113
- IL10 [cytosol]: symbol S_25; initial 0; levels 0-1. Interleukin 10 Uniprot ID: P22301
- IP3 [cytosol]: symbol S_26; initial 0; levels 0-1. Inositol 1,4,5-trisphosphate receptor type 1 Uniprot ID: Q14643
- adenyl_cyclase [cytosol]: symbol S_27; initial 0; levels 0-1. Adenylate Cyclase Uniprot ID: Q08828
- SLP-76 [cytosol]: symbol S_28; initial 0; levels 0-1. lymphocyte cytosolic protein 2 (SH2 domain containing leukocyte protein of 76kDa) Uniprot ID: Q13094
- Galpha12_13R [cytosol]: symbol S_31; initial 0; levels 0-1. G protein coupled receptor 12/13 Uniprot ID: P47775
- JAK3 [cytosol]: symbol S_32; initial 0; levels 0-1. Janus kinase 3 P52333
- TGFB [cytosol]: symbol S_33; initial 0; levels 0-1. Transforming Growth Factor Beta 1 Uniprot ID: P01137
- BRAF [cytosol]: symbol S_34; initial 0; levels 0-1. Serine/Threonine -protein kinase B-raf Uniprot ID: P15056
- was [cytosol]: symbol S_35; initial 0; levels 0-1. Wiskott-Aldrich syndrome Protein Uniprot ID: P42768
- Lck [cytosol]: symbol S_36; initial 0; levels 0-1. lymphocyte-specific protein tyrosine kinase Uniprot ID: P06239
- MEKK4 [cytosol]: symbol S_37; initial 0; levels 0-1. Mitogen activated protein kinase kinase kinase 4 Uniprot ID: Q9Y6R4
- IL12RB1 [cytosol]: symbol S_38; initial 0; levels 0-1. Interleukin 12 receptor subunit beta 1 Uniprot ID: P42701
- TRAF6 [cytosol]: symbol S_39; initial 0; levels 0-1. Tumor necrosis factor receptor-associated factor 6 Uniprot ID: Q9Y4K3
- IL4RA_HIGH [cytosol]: symbol S_40; initial 0; levels 0-1. Interleukin 4 receptor alpha Represents Interleukin 4 receptor with high activity Uniprot ID: P24394
- RORGT [cytosol]: symbol S_42; initial 0; levels 0-1. Retinoid-related orphan receptor-gamma-theta Uniprot ID: P51449
- STAT5 [cytosol]: symbol S_44; initial 0; levels 0-1. signal transducer and activator of transcription 5A P42229
- IRF4 [cytosol]: symbol S_45; initial 0; levels 0-1. Interferon regulatory factor 4 Uniprot ID: Q15306
- PLCb [cytosol]: symbol S_46; initial 0; levels 0-1. Phospholipase C, beta Q01970
- MEK6 [cytosol]: symbol S_47; initial 0; levels 0-1. mitogen-activated protein kinase kinase 6 P52564
- TBET [cytosol]: symbol S_48; initial 0; levels 0-1. TBET is also known as T-box 21. It is the transcription factor responsible for CD4+ T helper 1 differentiation. [1][2][3]
- IL2R_HIGH [cytosol]: symbol S_49; initial 0; levels 0-1. Interleukin 2 Receptor Represents Interleukin 2 receptor in high activity level. Represents Interleukin 2 receptor alpha and beta Uniprot ID: P01589 , P14784
- CD3 [cytosol]: symbol S_50; initial 0; levels 0-1. T cell surface glycoprotein CD3 gamma, delta, epsilon, and zeta Uniprot ID: P09693, P04234, P07766, P20963
- IL10R [cytosol]: symbol S_51; initial 0; levels 0-1. Uniprot ID: Q13651, Q08334
- CD28 [cytosol]: symbol S_54; initial 0; levels 0-1. T Cell specific surface glycoprotein Uniprot ID P10747
- P38 [cytosol]: symbol S_55; initial 0; levels 0-1. null Mitogen activated protein kinase 14 Uniprot ID: Q16539
- IFNG [cytosol]: symbol S_56; initial 0; levels 0-1. Interferon Gamma Uniprot ID: P01579
- Tyk2 [cytosol]: symbol S_57; initial 0; levels 0-1. Non-receptor tyrosine-protein kinase TYK2 Uniprot ID: P29597
- PAK [cytosol]: symbol S_58; initial 0; levels 0-1. p21 protein (Cdc42/Rac)-activated kinase 1 Uniprot ID: Q13153
- Ras [cytosol]: symbol S_59; initial 0; levels 0-1. v-ral simian leukemia viral oncogene homolog A Uniprot ID: Q7KZ06, Q9UM97
- RhoGEF [cytosol]: symbol S_60; initial 0; levels 0-1. Rho guanine nucleotide exchange factor (GEF) 12 Uniprot ID: Q15085
- IL2RA [cytosol]: symbol S_61; initial 0; levels 0-1. Interleukin 2 Receptor Alpha Uniprot ID: P01589
- Grb2 [cytosol]: symbol S_62; initial 0; levels 0-1. Growth Factor receptor-bound protein 2 Uniprot ID: Q60631
- NIK [cytosol]: symbol S_63; initial 0; levels 0-1. Nf-Kb inducing kinase Q8IX17
- MLC [cytosol]: symbol S_64; initial 0; levels 0-1. Myosin Light Chain Uniprot ID: P14649
- RIAM [cytosol]: symbol S_65; initial 0; levels 0-1. amyloid beta (A4) precursor protein-binding, family B, member 1 interacting protein Q7Z5R6
- SYK [cytosol]: symbol S_66; initial 0; levels 0-1. Spleen Tyrosine Kinase P43405
- IL4RA [cytosol]: symbol S_67; initial 0; levels 0-1. Interleukin 4 receptor alpha Uniprot ID: P24394
- CAV1_scaffold [cytosol]: symbol S_68; initial 0; levels 0-1. Caveolin 1 Uniprot ID: Q03135
- IL2R [cytosol]: symbol S_69; initial 0; levels 0-1. Interleukin 2 Receptor Uniprot ID: P01589 , P14784
- Shc1 [cytosol]: symbol S_71; initial 0; levels 0-1. SHC (Src homology 2 domain containing) transforming protein 1 P29353
- GFI1 [cytosol]: symbol S_72; initial 0; levels 0-1. Zinc finger like protein GFI1 Uniprot ID: Q99684
- IL23R [cytosol]: symbol S_73; initial 0; levels 0-1. Interleukin 23 Receptor Uniprot ID: Q5VWK5
- G_Actin [cytosol]: symbol S_74; initial 0; levels 0-1. Globular Actin Uniprot ID: P63261
- IL4 [cytosol]: symbol S_75; initial 0; levels 0-1. Interleukin 4 Uniprot ID: P05112
- Rap1 [cytosol]: symbol S_76; initial 0; levels 0-1. RAP1 GTPase activating protein P47736
- Galpha_iR [cytosol]: symbol S_77; initial 0; levels 0-1
- LAT [cytosol]: symbol S_78; initial 0; levels 0-1. linker for activation of T cells Uniprot ID: O43561
- MEK1_2 [cytosol]: symbol S_82; initial 0; levels 0-1. mitogen-activated protein kinase 1 P28482
- SOCS3 [cytosol]: symbol S_85; initial 0; levels 0-1. suppressor of cytokine signaling 3 O14543
- ITK [cytosol]: symbol S_86; initial 0; levels 0-1. IL2-inducible T-cell kinase Uniprot ID: Q08881
- STAT4 [cytosol]: symbol S_87; initial 0; levels 0-1. signal transducer and activator of transcription 4 Q14765
- LIMK [cytosol]: symbol S_88; initial 0; levels 0-1. LIM domain kinase 1 Uniprot ID: P53667
- BCL10_Malt1 [cytosol]: symbol S_89; initial 0; levels 0-1. B cell lymphoma and Mucosa associated lymphoid tissue lymphoma transloaction protein 1 Uniprot ID: O95999, Q9UDY8
- EPAC [cytosol]: symbol S_90; initial 0; levels 0-1. Rap guanine nucleotide exchange factor (GEF)-like 1 Q13905
- Arp2_3 [cytosol]: symbol S_91; initial 0; levels 0-1. Actin related protein 2 and 3 Uniprot ID: P61160, P61158
- IL22 [cytosol]: symbol S_92; initial 0; levels 0-1. Interleukin 22 Uniprot ID: Q9GZX6
- STAT5_HIGH [cytosol]: symbol S_94; initial 0; levels 0-1
- FAK_576_577 [cytosol]: symbol S_95; initial 0; levels 0-1. Focal Adhesion Kinase phosphorylated on Tyrosine residues 576 and 577 Uniprot ID: Q05397
- AP1 [cytosol]: symbol S_96; initial 0; levels 0-1. Transcription factor AP1 Uniprot ID: P05412
- Bcl10_Carma1_MALTI [cytosol]: symbol S_97; initial 0; levels 0-1. B cell lymphoma, Caspase recruitment domain-containing protein 11, Mucosa associated lymphoid tissue lymphoma transloaction protein 1 Uniprot ID: O95999, Q9BXL7, Q9UDY8
- cAMP [cytosol]: symbol S_98; initial 0; levels 0-1. Cathelicidin antimicrobial peptide Uniprot ID: P49913
- STAT1 [cytosol]: symbol S_100; initial 0; levels 0-1. signal transducer and activator of transcription 1 P42224
- IL27R [cytosol]: symbol S_101; initial 0; levels 0-1. Interleukin 27 Receptor Represents Interleukin 27 receptor alpha and glycoprotein 130. Uniprot ID: P40189, Q8NEV9
- IL17 [cytosol]: symbol S_102; initial 0; levels 0-1. Interleukin 17 Uniprot ID: Q16552
- Profilin [cytosol]: symbol S_103; initial 0; levels 0-1. ProfilinP07737
- ROCK [cytosol]: symbol S_104; initial 0; levels 0-1. Rho-associated, coiled-coil containing protein kinase 1 Q13464
- FYN [cytosol]: symbol S_105; initial 0; levels 0-1. FYN Oncogene Related To SRC, FGR, Uniprot ID: P06241
- Nck [cytosol]: symbol S_107; initial 0; levels 0-1. NCK adaptor protein 1 Uniprot ID: P16333
- GAB2 [cytosol]: symbol S_108; initial 0; levels 0-1. GRB2-associated binding protein-2 Uniprot ID: Q9UQC2
- MKK7 [cytosol]: symbol S_109; initial 0; levels 0-1. mitogen-activated protein kinase kinase 7 O14733
- IFNGR [cytosol]: symbol S_110; initial 0; levels 0-1. Interferon gamma receptor Uniprot ID: P15260, P38484
- HLX [cytosol]: symbol S_111; initial 0; levels 0-1. H2.0-like homeobox protein Uniprot ID: Q14774
- PKC [cytosol]: symbol S_112; initial 0; levels 0-1. Protein Kinase C Q05513 P17252 P05771